A pathway in Homo sapiens.

Interactions:
- FASLG:TNF complex stimulates FADD
- FADD stimulates CASP8
- CASP8 stimulates (CASP3, CASP7)
- (CASP3, CASP7) stimulates [Apoptosis]
- (BAD, BBC3, BCL2L11) stimulates BAX [mitochondria] (inhibited by (BCL2, MCL1 (ADAMTSL4-AS1), BCL2L1))
- [OC43 infection] stimulates BAX [mitochondria]
- BID => tBID (catalysed by CASP8; PMID 9727492)
- tBID stimulates BAX
- (E, 7a) -| (BCL2, MCL1 (ADAMTSL4-AS1), BCL2L1)
- (BCL2, MCL1 (ADAMTSL4-AS1), BCL2L1) -| BAX
- M -| AKT1
- AKT1 -| [Apoptosis]
- [OC43 infection] stimulates (CASP3, CASP7)
- [OC43 infection] stimulates CASP9
- CASP9 stimulates Apoptosome
- Apoptosome stimulates (CASP3, CASP7)
- 3a stimulates (MAPK11, MAPK12, MAPK13, MAPK14)
- (MAPK11, MAPK12, MAPK13, MAPK14) stimulates Cytochrome C
- Cytochrome C stimulates Apoptosome
- (S, E, N, 3b, 6, 8a, 9b) stimulates [Apoptosis]
- APAF1 stimulates Apoptosome

Genes and proteins (32): BCL2, BID, CASP3, CASP7, FADD, M, MAPK11, FASLG, BAX, BAD, TNF, AKT1, CASP9, E, MAPK12, BBC3, BCL2L11, tBID, APAF1, CASP8, ADAMTSL4-AS1, BCL2L1, 7a, MAPK13, MAPK14, 3a, S, N, 3b, 6, 8a, 9b

Metabolites: Cytochrome C

This is the pathway: Host-pathogen interaction of human coronaviruses - apoptosis
Homo sapiens pathway, WikiPathways WP4864
Classified as: viral infectious disease; severe acute respiratory syndrome; disease pathway; apoptotic cell death pathway

This pathway describes the induction and modulation of the apoptosis system during human coronavirus infection. The information is based on the review of Fung and Liu [10.1146/annurev-micro-020518-115759]. Apoptosis is a highly controlled form of cell death that can be initiated by several internal (DNA damage) and external factors (T-cell death signal). There are some indications that induction of apoptosis in immune cells contribute to the suppression of the host immune system in some human coronavirus infections [10.1128/JVI.00269-12]. SARS-CoV induces caspase-dependent apoptosis by interfering with prosurvival BCL proteins (BCL2, BCL2L1, MCL1) and AKT1 and uses the apoptosis induced cell deconstruction it for replication, although it seems not to be depending on this mechanism for replication [10.1016/j.virusres.2014.09.016].

Linked pathways: OC43 infection; Apoptosis
Diagram labels: Death receptors; virus protein; virus type/species; SARS; Mitochondria; p38
Notes on components:
- tBID: BH3-interacting domain death agonist, truncated, p15
Literature for components:
- tBID: PMID 9727492
References:
- Li H et al. (1998) Cleavage of BID by caspase 8 mediates the mitochondrial damage in the Fas pathway of apoptosis. Cell. PMID 9727492
- Fung TS et al. (2019) Human Coronavirus: Host-Pathogen Interaction. Annu Rev Microbiol. PMID 31226023